EC 7.1.1.2: NADH:ubiquinone reductase (H(+)-translocating) (part 1 of 2)

Reaction catalysed:
- a ubiquinone + NADH + 5 H(+)(in) = a ubiquinol + NAD(+) + 4 H(+)(out)
Other names: coenzyme Q reductase; complex I (electron transport chain); complex I (mitochondrial electron transport); dihydronicotinamide adenine dinucleotide-coenzyme Q reductase; DPNH-coenzyme Q reductase; DPNH-ubiquinone reductase; electron transfer complex I; mitochondrial electron transport complex 1; mitochondrial electron transport complex I; NADH coenzyme Q1 reductase; NADH-coenzyme Q reductase; NADH-CoQ oxidoreductase; NADH-CoQ reductase; NADH dehydrogenase (ubiquinone); NADH-ubiquinone oxidoreductase; NADH-ubiquinone reductase; reduced nicotinamide adenine dinucleotide-coenzyme Q reductase; ubiquinone reductase
Comments:
- The enzyme is a very large complex that participates in electron transfer chains of mitochondria and aerobic bacteria, transferring two electrons from NADH to a ubiquinone in the membrane's ubiquinone pool while pumping additional protons across the membrane, generating proton motive force.
- Different reports disagree whether the enzyme pumps 3 or 4 protons.
- Reversed electron transport through this enzyme can reduce NAD(+) to NADH.
- Formerly EC 1.6.5.3.
Class: Translocases (EC 7.-.-.-) > Catalysing the translocation of hydrons (EC 7.1.-.-) > Hydron translocation or charge separation linked to oxidoreductase reactions (EC 7.1.1.-)
Rhea reactions: a ubiquinone + NADH + 5 H(+)(in) = a ubiquinol + NAD(+) + 4 H(+)(out) (RHEA:29091)
Cofactors recorded on its proteins: [4Fe-4S] cluster (74), [2Fe-2S] cluster (31), FMN (12), FAD (3)

Swiss-Prot proteins (1385 in 611 organisms):
- Acanthamoeba castellanii (Amoeba): NAD11 (Q37373), NAD7 (Q37384), NAD9 (Q37383), ND1 (Q37381), ND2 (Q37376), ND3 (Q37382), ND4L (Q37379), ND4 (Q37375), ND5 (Q37372), ND6 (Q37371)
- Acinonyx jubatus (Cheetah): MT-ND4L (Q71RU5)
- Aedes aegypti (Yellowfever mosquito) (Culex aegypti): mt:ND1 (B0FWD8), mt:ND2 (B0FWC6), mt:ND3 (B0FWD2), mt:ND4L (B0FWD5), mt:ND4 (Q1HR20), mt:ND5 (B0FWD3), mt:ND6 (B0FWD6)
- Aethia cristatella (Crested auklet): MT-ND6 (P43189)
- Aethia psittacula (Parakeet auklet) (Cyclorrhynchus psittacula): MT-ND6 (P43199)
- Aethia pusilla (Least auklet) (Uria pusilla): MT-ND6 (P43190)
- Aethia pygmaea (Whiskered auklet) (Alca pygmaea): MT-ND6 (P43191)
- Agkistrodon contortrix contortrix (Southern copperhead): MT-ND4 (P92492)
- Agkistrodon piscivorus piscivorus (Eastern cottonmouth): MT-ND4 (P92503)
- Ailuropoda melanoleuca (Giant panda): MT-ND2 (Q534B1)
- Ailurus fulgens (Himalayan red panda): MT-ND2 (Q534E0), MT-ND3 (Q3L6W3), MT-ND4L (Q3L6W1)
- Albinaria caerulea (Land snail): ND1 (P48897), ND2 (P48902), ND3 (P48907), ND4L (P48928), ND4 (P48914), ND5 (P48918), ND6 (P48922)
- Albinaria turrita (Door snail) (Clausilia turrita): ND6 (Q08084)
- Alca torda (Razorbill): MT-ND6 (P43193)
- Alexandromys kikuchii (Taiwan vole) (Microtus kikuchii): MT-ND4L (Q953H3)
- Alle alle (Dovekie) (Alca alle): MT-ND6 (P43192)
- Alligator mississippiensis (American alligator): MT-ND1 (O47868), MT-ND3 (O47874)
- Allium cepa (Onion): ND3 (Q96007)
- Allocebus trichotis (Hairy-eared dwarf lemur) (Cheirogaleus trichotis): MT-ND4L (Q955T4)
- Allomyces macrogynus: ND3 (Q37399), ND4L (Q37403), ND5 (P50365)
- Anas acuta (Northern pintail): MT-ND2 (O63767)
- Anas capensis (Cape teal) (African Cape teal): MT-ND2 (O63796)
- Anas platyrhynchos (Mallard) (Anas boschas): MT-ND1 (P50658), MT-ND6 (Q06059)
- Anopheles albimanus (New world malaria mosquito): ND2 (Q33636), ND6 (Q33635)
- Anopheles arabiensis (Mosquito): ND4 (P51898), ND5 (P51899)
- Anopheles gambiae (African malaria mosquito): mt:ND1 (P34846), mt:ND2 (P34848), mt:ND3 (P34850), mt:ND4L (P34858), mt:ND4 (P34852), mt:ND5 (P34854), mt:ND6 (P34856)
- Anopheles quadriannulatus (Mosquito): ND5 (Q31696)
- Anopheles quadrimaculatus (Common malaria mosquito): ND1 (P33502), ND2 (P33503), ND3 (P33509), ND4L (P33512), ND4 (P33511), ND5 (P33510), ND6 (P33513)
- Anser caerulescens (Snow goose) (Chen caerulescens): MT-ND5 (Q31651)
- Aotus trivirgatus (Three-striped night monkey) (Douroucouli): MT-ND4L (Q7YEL1)
- Apis mellifera ligustica (Common honeybee) (Italian honeybee): ND1 (P34847), ND2 (P34849), ND3 (P34851), ND4L (P34859), ND4 (P34853), ND5 (P34855), ND6 (P34857)
- Aquarana catesbeiana (American bullfrog) (Rana catesbeiana): MT-ND1 (P16672), MT-ND2 (P16673)
- Arabidopsis thaliana (Mouse-ear cress): At1g79010 (Q42599), At1g16700 (Q9FX83), EMB1467 (Q9FGI6), NAD7 (P93306), NAD9 (Q95748), At5g11770 (Q42577), At5g08530 (Q9FNN5), At4g02580 (O22769), ND1 (P92558), ND2 (O05000), ND3 (P92533), ND4L (Q04614), ND4 (P93313), ND5 (P29388), ND6 (P60497)
- Arbacia lixula (Black urchin) (Echinus lixula): ND1 (Q33756), ND4 (P34941), ND5 (Q33753)
- Arctocephalus australis (South American fur seal) (Phoca australis): MT-ND4L (Q679A2)
- Arctocephalus forsteri (New Zealand fur seal) (Arctocephalus australis forsteri): MT-ND4L (Q8M154)
- Arctocephalus pusillus (Cape fur seal): MT-ND4L (Q08HJ3)
- Arctocephalus townsendi (Guadalupe fur seal) (Arctocephalus philippii subsp. townsendi): MT-ND4L (Q08HF4)
- Artemia franciscana (Brine shrimp) (Artemia sanfranciscana): ND1 (Q37714), ND2 (Q37704), ND3 (Q37709), ND4L (Q37751), ND4 (Q37711), ND5 (Q37710), ND6 (Q37712)
- Artemia salina (Brine shrimp): ND1 (P19040), ND2 (P19042), ND3 (P19043), ND4L (P19049), ND4 (P19046), ND5 (P19047), ND6 (P19048)
- Artibeus jamaicensis (Jamaican fruit-eating bat): MT-ND4L (O99602)
- Ascaris suum (Pig roundworm) (Ascaris lumbricoides): ND1 (P24875), ND2 (P24877), ND3 (P24883), ND4L (P24874), ND4 (P24880), ND5 (P24884), ND6 (P24873)
- Aspergillus amstelodami: ND4 (P03913)
- Aspergillus nidulans (Emericella nidulans): nd3 (P15956), nd4 (P03914), nd5 (P11628)
- Aspergillus niger: NUO51 (Q92406), nd4L (Q5YF91), nad5 (Q6QU67)
- Aspergillus tubingensis: nd4L (Q5S589)
- Asterias forbesi (Forbes' starfish): ND1 (P23649)
- Ateles paniscus (Red-faced black spider monkey) (Simia paniscus): MT-ND1 (O78693)
- Atropoides picadoi (Picado's pit viper) (Porthidium picadoi): MT-ND4 (O03695)
- Avahi cleesei (Bemaraha woolly lemur): MT-ND3 (A8DQK7), MT-ND4L (A8DQK8), MT-ND4 (A8DQK9)
- Avahi laniger (Eastern woolly lemur): MT-ND4L (Q9B8T9)
- Avahi occidentalis (Western woolly lemur): MT-ND4L (Q05F85)
- Avahi unicolor (Sambirano woolly lemur): MT-ND3 (A8DQI7), MT-ND4L (A8DQI8), MT-ND4 (A8DQI9)
- Azemiops feae (Fea's viper): MT-ND4 (P92494)
- Bacillus subtilis (strain 168): ahpF (P42974)
- Baiomys taylori (Northern pygmy mouse): MT-ND3 (O21584)
- Balaena mysticetus (Bowhead whale): MT-ND4L (Q70S32)
- Balaenoptera bonaerensis (Antarctic minke whale) (Balaenoptera acutorostrata subsp. bonaerensis): MT-ND4L (Q69B66)
- Balaenoptera borealis (Sei whale) (Pollack whale): MT-ND4L (Q598Z5)
- Balaenoptera musculus (Blue whale): MT-ND1 (P41296), MT-ND2 (P41297), MT-ND3 (P68307), MT-ND4L (P41301), MT-ND4 (P41298), MT-ND5 (P41299), MT-ND6 (P41300)
- Balaenoptera omurai (Omura's baleen whale): MT-ND4L (Q25CE8)
- Balaenoptera physalus (Fin whale) (Balaena physalus): MT-ND1 (P24967), MT-ND2 (P24970), MT-ND3 (P68308), MT-ND4L (P24976), MT-ND4 (P24975), MT-ND5 (P24978), MT-ND6 (P24980)
- Balantiopteryx plicata (Gray sac-winged bat) (Peters' sac-winged bat): MT-ND2 (Q330H3)
- Berardius bairdii (Baird's beaked whale) (North Pacific bottle-nosed whale): MT-ND4L (Q70RV4)
- Beta trigyna (Caucasian wild beet): NAD9 (Q33994)
- Beta vulgaris (Sugar beet): NAD9 (Q37787), ND2 (P15688)
- Boneia bidens (Manado fruit bat) (Rousettus bidens): MT-ND2 (Q330B1)
- Bos grunniens (Wild yak) (Bos mutus grunniens): MT-ND1 (Q5Y4R0), MT-ND2 (Q5Y4Q9), MT-ND3 (Q5Y4Q3), MT-ND4L (Q5Y4Q2), MT-ND4 (Q5Y4Q1), MT-ND6 (Q5ULB0)
- Bos indicus (Zebu): MT-ND1 (Q6EMT1), MT-ND2 (Q6EMT0), MT-ND3 (Q8WAB4), MT-ND4L (Q6EMS3), MT-ND4 (Q576B5), MT-ND5 (Q576B4), MT-ND6 (Q71PB7)
- Bos taurus (Bovine): NDUFS1 (P15690), NDUFS2 (P17694), NDUFS3 (P23709), NDUFS7 (P42026), NDUFS8 (P42028), NDUFV1 (P25708), NDUFV2 (P04394), MT-ND1 (P03887), MT-ND2 (P03892), MT-ND3 (P03898), MT-ND4L (P03902), MT-ND4 (P03910), MT-ND5 (P03920), MT-ND6 (P03924)
- Bothriechis lateralis (Side-striped palm pitviper): MT-ND4 (O03700)
- Bothriechis schlegelii (Eyelash palm pitviper): MT-ND4 (O03701)
- Bothrocophias hyoprora (Amazonian hognose viper) (Porthidium hyoprora): MT-ND4 (O03763)
- Bothrops asper (Terciopelo): MT-ND4 (O03697)
- Bothrops bilineatus (Green jararaca) (Bothriopsis bilineata): MT-ND4 (O03698)
- Bothrops erythromelas (Caatinga lance head): MT-ND4 (O03699)
- Brachyramphus brevirostris (Kittlitz's murrelet) (Uria brevirostris): MT-ND6 (P43194)
- Brachyramphus marmoratus (Marbled murrelet): MT-ND6 (P43195)
- Bradypus tridactylus (Pale-throated three-toed sloth): MT-ND4L (Q58F86)
- Bradypus variegatus (Brown-throated three-toed sloth): MT-ND1 (O78701)
- Branchiostoma floridae (Florida lancelet) (Amphioxus): ND1 (P69234), ND2 (O47434), ND3 (P69236), ND4L (P69238), ND4 (O47423), ND5 (O47430), ND6 (P69232)
- Branchiostoma lanceolatum (Common lancelet) (Amphioxus lanceolatum): ND1 (P69235), ND2 (O21001), ND3 (P69237), ND4L (P69239), ND4 (O79421), ND5 (O79422), ND6 (P69233)
- Brassica campestris (Field mustard): ND4 (Q04050), ND6 (P60498)
- Brassica napus (Rape): ND3 (P68160)
- Brassica oleracea (Wild cabbage): P42027
- Cabassous unicinctus (Southern naked-tailed armadillo) (Dasypus unicinctus): MT-ND1 (O78700)
- Caenolestes fuliginosus (Shrew opossum): MT-ND4L (Q70XH7)
- Caenorhabditis briggsae: nduf-7 (A8XFG2), nd1 (Q8HEC4), nd2 (Q8HEC1), nd4l (Q8HEB9), nd6 (Q8HEC0)
- Caenorhabditis elegans: gas-1 (Q93873), nduf-7 (Q94360), ndus-8 (Q22619), nduv-2 (Q20719), nduo-1 (P24887), nduo-2 (P24889), nduo-3 (P24895), ndfl-4 (P24886), nduo-4 (P24892), nduo-5 (P24896), nduo-6 (P24885)
- Cafeteria roenbergensis (Marine flagellate): NAD7 (Q9TAJ7)
- Caiman crocodilus (Spectacled caiman) (Caiman sclerops): MT-ND4 (Q34076)
- Calidris maritima (Purple sandpiper) (Erolia maritima): MT-ND6 (P43196)
- Callorhinus ursinus (Northern fur seal): MT-ND4L (Q08HL9)
- Calloselasma rhodostoma (Malayan pit viper) (Agkistrodon rhodostoma): MT-ND4 (P92613)
- Calomys callosus (Large vesper mouse): MT-ND3 (O21554)
- Calomys laucha (Small vesper mouse): MT-ND4L (O21783)
- Calomys musculinus (Drylands vesper mouse): MT-ND4L (Q7GF83)
- Candida albicans (strain SC5314 / ATCC MYA-2876) (Yeast): CAALFM_CR10140WA (A0A1D8PU51), ALI1 (A0A1D8PJ73), NAD1 (Q9B8D6), NAD2 (Q9B8D2), NAD3 (Q9B8D1), NAD4L (Q9B8D0), NAD4 (Q9B8C8), NAD5 (Q9B8C9), NAD6 (Q9B8D7)
- Candida maltosa (Yeast): ALI1 (Q00673)
- Canis latrans (Coyote): MT-ND4L (Q1HK43)
- Canis lupus (Gray wolf): MT-ND1 (Q3L6Y8), MT-ND2 (Q85PR2), MT-ND3 (Q3L6Y6), MT-ND4L (Q3L6Y4), MT-ND4 (Q3L6Y5), MT-ND5 (Q1HK80), MT-ND6 (Q1HK79)
- Canis lupus familiaris (Dog) (Canis familiaris): NDUFV2 (P49820), MT-ND1 (P92604), MT-ND2 (Q9ZZ65), MT-ND3 (Q9ZZ60), MT-ND4L (Q9ZZ59), MT-ND4 (Q9ZZ58), MT-ND5 (Q9ZZ57), MT-ND6 (Q9ZZ56)
- Canis rufus (Red wolf) (Canis lupus rufus): MT-ND2 (Q2TGY6)
- Caperea marginata (Pigmy right whale) (Balaena marginata): MT-ND4L (Q70S19), MT-ND4 (Q598S9)
- Capra hircus (Goat): MT-ND2 (Q36346), MT-ND4L (Q7YBC1)
- Carassius auratus (Goldfish): MT-ND1 (O78679), MT-ND2 (O78680), MT-ND3 (O78686), MT-ND4L (P67783), MT-ND4 (O78687), MT-ND5 (O78688), MT-ND6 (O78689)
- Cardioderma cor (Heart-nosed bat): MT-ND2 (Q330F2)
- Carlito syrichta (Philippine tarsier) (Tarsius syrichta): MT-ND4 (Q36150), MT-ND5 (Q36151)
- Causus rhombeatus (Rhombic night adder): MT-ND4 (O03707)
- Cebus albifrons (White-fronted capuchin): MT-ND4L (Q94ZL2)
- Cephalopachus bancanus (Western tarsier) (Tarsius bancanus): MT-ND4L (Q8SJ54)
- Cepphus columba (Pigeon guillemot): MT-ND6 (P43197)
- Cepphus grylle (Black guillemot) (Alca grylle): MT-ND6 (P43198)
- Ceratitis capitata (Mediterranean fruit fly) (Tephritis capitata): ND4L (Q34049), ND4 (Q34048), ND5 (Q34052), ND6 (Q34050)
- Ceratotherium simum (White rhinoceros) (Square-lipped rhinoceros): MT-ND1 (O03850), MT-ND2 (O03197), MT-ND3 (O03202), MT-ND4L (O03203), MT-ND4 (O03204), MT-ND5 (O03205), MT-ND6 (O03206)
- Cerrophidion godmani (Porthidium godmani) (Bothrops godmani): MT-ND4 (O03703)
- Cervus elaphus (Red deer): MT-ND4L (Q2V091)
- Chalinolobus tuberculatus (New Zealand long-tailed bat): MT-ND4L (Q9G3R5)
- Cheirogaleus medius (Fat-tailed dwarf lemur): MT-ND4L (Q05F77)
- Cheiromeles parvidens (Lesser naked bat) (Sulawesi naked bat): MT-ND2 (Q330E6)
- Chimaera monstrosa (Rabbit fish): MT-ND5 (Q94RJ2)
- Chiroderma trinitatum (Little big-eyed bat): MT-ND4L (Q1HV35)
- Chiroderma villosum (Hairy big-eyed bat): MT-ND4L (Q1HV38)
- Chlamydomonas reinhardtii (Chlamydomonas smithii): ND1 (P11658), ND2 (P08740), ND4 (P20113), ND5 (P08739), ND6 (P10329)
- Chlorocebus aethiops (Green monkey) (Cercopithecus aethiops): MT-ND4L (Q50DL2)
- Chlorocebus sabaeus (Green monkey) (Simia sabaea): MT-ND4L (Q1AL67)
- Choloepus didactylus (Southern two-toed sloth) (Bradypus didactylus): MT-ND1 (Q70Y30), MT-ND4L (Q58F73)
- Chondrus crispus (Carrageen Irish moss) (Polymorpha crispa): ND1 (P48898), ND2 (P48903), ND3 (P48910), ND4L (P48930), ND4 (P48915), ND5 (P48920), ND6 (P48924)
- Chrotopterus auritus (Peters's woolly false vampire bat): MT-ND2 (Q330D8)
- Chrysochloris asiatica (Cape golden mole): MT-ND4L (Q7Y8I6)
- Citrullus lanatus (Watermelon) (Citrullus vulgaris): ND1 (P08834)
- Civettictis civetta (African civet): MT-ND2 (Q85PQ8)
- Cnephaeus nilssonii (Northern bat) (Eptesicus nilssonii): MT-ND1 (Q8M880)
- Coelops frithii (East Asian tailless leaf-nosed bat): MT-ND1 (Q8M896)
- Colobus guereza (Mantled guereza) (Eastern black-and-white colobus monkey): MT-ND4L (Q5BU77)
- Coturnix japonica (Japanese quail) (Coturnix coturnix japonica): MT-ND1 (P24968), MT-ND2 (P24971), MT-ND6 (P24981)
- Crocidura gueldenstaedtii (Gueldenstaedt's white-toothed shrew) (Crocidura suaveolens gueldenstaedtii): MT-ND2 (Q71MY6)
- Crocidura hildegardeae (Hildegarde's shrew): MT-ND2 (Q2TQ14)
- Crocidura russula (Greater white-toothed shrew): MT-ND4L (Q5G7X0)
- Crotalus adamanteus (Eastern diamondback rattlesnake): MT-ND4 (O03702)
- Crotalus concolor (Midget faded rattlesnake) (Crotalus oreganus concolor): MT-ND4 (O03710)
- Crotalus lepidus (Banded rock rattlesnake) (Caudisonia lepida): MT-ND4 (O03704)
- Cryphonectria parasitica (Chestnut blight fungus) (Endothia parasitica): ND4L (Q8HHD3), ND5 (Q8HHD2)
- Cryptococcus neoformans (strain H99 / ATCC 208821 / CBS 10515 / FGSC 9487) (Cryptococcus neoformans var. grubii serotype A): ND5 (Q85T01)
- Cyanidium caldarium (Red alga): ND1 (P48899), ND2 (P48904), ND3 (P48911), ND6 (P48925)
- Cyclopes didactylus (Silky anteater) (Myrmecophaga didactyla): MT-ND1 (Q70Y28)
- Cynictis penicillata (Yellow mongoose): MT-ND2 (Q85PQ7)
- Cyprinus carpio (Common carp): MT-ND1 (P24969), MT-ND2 (P24972), MT-ND3 (P24974), MT-ND4L (P67784), MT-ND5 (P24979), MT-ND6 (P24982)
- Cystophora cristata (Hooded seal) (Phoca cristata): MT-ND4L (Q679A8)
- Dactylopsila trivirgata (Striped possum): MT-ND4L (Q1MWH8)
- Dalbulus charlesi (Leafhopper): MT-ND1 (O63623)
- Danio rerio (Zebrafish) (Brachydanio rerio): mt-nd1 (Q9MIZ0), mt-nd2 (Q9MIY9), mt-nd3 (Q9MIY3), mt-nd4l (Q9MIY2), mt-nd4 (Q9MIY1), mt-nd5 (Q9MIY0), mt-nd6 (Q9MIX9)
- Dasypus kappleri (Great long-nosed armadillo): MT-ND1 (Q70Y27)
- Dasypus novemcinctus (Nine-banded armadillo): MT-ND1 (O21325), MT-ND2 (O21326), MT-ND3 (O21332), MT-ND4L (O21333), MT-ND4 (O21334), MT-ND5 (O21335), MT-ND6 (O21336)
- Dasyurus hallucatus (Northern quoll) (Satanellus hallucatus): MT-ND4L (Q32UT4)
- Daubentonia madagascariensis (Aye-aye) (Sciurus madagascariensis): MT-ND4L (Q94NY9)
- Debaryomyces hansenii (strain ATCC 36239 / CBS 767 / BCRC 21394 / JCM 1990 / NBRC 0083 / IGC 2968) (Yeast) (Torulaspora hansenii): ND1 (A9RAG3), ND2 (A9RAG4), ND3 (A9RAG5), ND4L (A9RAH1), ND4 (A9RAH8), ND5 (A9RAH0), ND6 (A9RAG2)
- Deinagkistrodon acutus (Hundred-pace snake) (Agkistrodon acutus): MT-ND4 (P92623)
- Delphinapterus leucas (Beluga whale): MT-ND4L (Q69B76)
- Diaemus youngi (White-winged vampire bat): MT-ND1 (Q8M889)
- Dictyostelium citrinum (Slime mold): nad11 (Q2LCP5), nad7 (Q2LCR5), nad9 (Q2LCR4), nad1 (Q2LCR1), nad2 (Q2LCP8), nad3 (Q2LCR0), nad4L (P0C5X9), nad4 (Q2LCP7), nad5 (Q2LCP6), nad6 (Q2LCR2)
- Dictyostelium discoideum (Social amoeba): DDB_G0270104 (Q55CD9), nad11 (Q34312), nad7 (Q23883), nad9 (P22237), ndufv1 (Q54I90), ndufv2 (Q54F10), nad1 (Q37313), nad2 (O21048), nad3 (Q37312), nad4L (Q9XK79), nad4 (O21047), nad5 (Q34313), nad6 (Q37314)
- Didelphis virginiana (North American opossum) (Didelphis marsupialis virginiana): MT-ND1 (P41304), MT-ND2 (P41305), MT-ND3 (P41306), MT-ND4L (P41307), MT-ND4 (P41308), MT-ND5 (P41309), MT-ND6 (P41315)
- Distoechurus pennatus (Feather-tailed possum): MT-ND4L (Q1MWK4)
- Dobsonia minor (Lesser bare-backed fruit bat): MT-ND2 (Q330A8)
- Drosophila affinis (Fruit fly): mt:ND1 (P51926)
- Drosophila algonquin (Fruit fly): mt:ND1 (P84301)
- Drosophila ambigua (Fruit fly): mt:ND1 (P84303)
- Drosophila azteca (Fruit fly): mt:ND1 (P84300)
- Drosophila bifasciata (Fruit fly): mt:ND1 (P51930)
- Drosophila guanche (Fruit fly): mt:ND1 (P51931)
- Drosophila madeirensis (Fruit fly): mt:ND1 (P51932)
- Drosophila mauritiana (Fruit fly): mt:ND2 (P29867)
- Drosophila melanogaster (Fruit fly): ND-75 (Q94511), ND-30 (Q9VZU4), ND-23 (Q9VF27), mt:ND1 (P18929), mt:ND2 (P03896), mt:ND3 (P18930), mt:ND4L (P18934), mt:ND4 (P18931), mt:ND5 (P18932), mt:ND6 (P18933)
- Drosophila miranda (Fruit fly): mt:ND1 (P84305)
- Drosophila nasuta F (Fruit fly): mt:ND4L (Q9T4R3)
- Drosophila obscura (Fruit fly): mt:ND1 (P84304)
- Drosophila persimilis (Fruit fly): mt:ND1 (P84294)
- Drosophila pseudoobscura bogotana (Fruit fly): mt:ND1 (P84295)
- Drosophila sechellia (Fruit fly): mt:ND2 (P29868)
- Drosophila simulans (Fruit fly): mt:ND2 (P29869)
- Drosophila subobscura (Fruit fly): mt:ND1 (P51937), mt:ND3 (P51940)
- Drosophila subsilvestris (Fruit fly): mt:ND1 (P51938)
- Drosophila tristis (Fruit fly): mt:ND1 (P84302)
- Drosophila yakuba (Fruit fly): mt:ND1 (P07710), mt:ND2 (P03895), mt:ND3 (P07705), mt:ND4L (P07708), mt:ND4 (P07707), mt:ND5 (P07706), mt:ND6 (P07709)
- Dugong dugon (Dugong) (Trichechus dugon): MT-ND1 (Q8W9N6), MT-ND2 (Q8W9N5), MT-ND3 (Q8W9M9), MT-ND4L (Q8W9M8), MT-ND4 (Q8W9M7), MT-ND5 (Q8W9M6), MT-ND6 (Q8W9M5)
- Echinops telfairi (Lesser hedgehog tenrec): MT-ND4L (Q9G385)
- Echinosorex gymnura (Moon rat): MT-ND4L (Q953L2)
- Ectophylla alba (White bat) (Honduran fruit bat): MT-ND4L (Q1HV41)
- Eidolon helvum (Straw-colored fruit bat): MT-ND2 (Q330A7)
- Elaphodus cephalophus (Tufted deer): MT-ND4L (Q9B987)
- Elephas maximus (Indian elephant): MT-ND1 (Q2I3H4), MT-ND2 (Q2I3H3), MT-ND3 (Q2I3G7), MT-ND4L (Q2I3G6), MT-ND4 (Q2I3G5), MT-ND5 (Q2I3G4), MT-ND6 (Q2I3G3)
- Eligmodontia typus (Highland gerbil mouse): MT-ND3 (O21549)
- Emballonura alecto (Philippine sheath-tailed bat) (Small Asian sheath-tailed bat): MT-ND1 (Q8M893)
- Equus asinus (Donkey) (Equus africanus asinus): MT-ND1 (P92475), MT-ND2 (P92476), MT-ND3 (P92482), MT-ND4L (P92483), MT-ND4 (P92484), MT-ND5 (P92485), MT-ND6 (P92486)
- Equus caballus (Horse): MT-ND1 (P48652), MT-ND2 (P48653), MT-ND3 (P48654), MT-ND4L (P48658), MT-ND4 (P48655), MT-ND5 (P48656), MT-ND6 (P48657)
- Erignathus barbatus (Bearded seal): MT-ND4L (Q08H76)
- Eschrichtius robustus (California gray whale) (Eschrichtius gibbosus): MT-ND4L (Q70S06)
- Eubalaena australis (Southern right whale): MT-ND4L (Q69B78)
- Eubalaena glacialis (North Atlantic right whale) (Balaena biscayensis): MT-ND4L (Q69B80)
- Eubalaena japonica (North Pacific right whale): MT-ND4L (Q598U3)
- Eulemur coronatus (Crowned lemur): MT-ND4L (Q94XZ5)
- Eulemur mongoz (Mongoose lemur): MT-ND4L (Q7IT44)
- Eulemur rubriventer (Red-bellied lemur): MT-ND4L (Q94XZ1)
- Eumetopias jubatus (Steller sea lion) (Phoca jubata): MT-ND4L (Q8LX40)
- Euphractus sexcinctus (Six-banded armadillo) (Dasypus sexcinctus): MT-ND1 (Q70Y26)
- Excalfactoria chinensis (Blue-breasted quail) (Coturnix chinensis): MT-ND1 (Q85UK4)
- Fasciola hepatica (Liver fluke): ND3 (Q34522)
- Felis catus (Cat) (Felis silvestris catus): MT-ND1 (P48900), MT-ND2 (P48905), MT-ND3 (P48912), MT-ND4L (P48931), MT-ND4 (P48916), MT-ND5 (P48921), MT-ND6 (P48926)
- Ferdinandcohnia aciditolerans (strain JCM 32973 / CCTCC AB 2017280 / YN-1) (Bacillus aciditolerans): ahpF (P26829)
- Formosania lacustris (Oriental stream loach) (Crossostoma lacustre): MT-ND1 (P34186), MT-ND2 (P34187), MT-ND3 (P34192), MT-ND4L (P34193), MT-ND4 (P34194), MT-ND5 (P34195), MT-ND6 (P34196)
- Fratercula arctica (Atlantic puffin): MT-ND6 (P43200)
- Fratercula cirrhata (Tufted puffin) (Lunda cirrhata): MT-ND6 (P43202)
- Fratercula corniculata (Horned puffin): MT-ND6 (P43201)
- Gadus morhua (Atlantic cod): MT-ND1 (P55779), MT-ND2 (P55780), MT-ND3 (P15957), MT-ND4L (P23633), MT-ND4 (P55781), MT-ND5 (P55782), MT-ND6 (P55783)
- Galago senegalensis (Northern lesser bushbaby) (Senegal bushbaby): MT-ND4L (Q85DA0)
- Galemys pyrenaicus (Iberian desman) (Pyrenean desman): MT-ND4L (Q1EG09)
- Galeopterus variegatus (Malayan flying lemur) (Cynocephalus variegatus): MT-ND4L (Q8LX57)
- Gallus gallus (Chicken): MT-ND1 (P18936), MT-ND2 (P18937), MT-ND3 (P18938), MT-ND4L (P18942), MT-ND4 (P18939), MT-ND5 (P18940), MT-ND6 (P18941)
- Gardnerycteris crenulata (Striped hairy-nosed bat) (Mimon crenulatum): MT-ND2 (Q330D6)
- Genetta servalina (Servaline genet): MT-ND2 (Q85PP8)
- Geomys personatus (Texas pocket gopher): ND5 (O47815)
- Glis glis (Fat dormouse) (Myoxus glis): MT-ND5 (O63908)
- Gloydius blomhoffii (Mamushi) (Agkistrodon halys blomhoffi): MT-ND4 (O03726)
- Gloydius intermedius (Central Asian pit viper) (Agkistrodon intermedius): MT-ND4 (O03727)
- Gorilla gorilla gorilla (Western lowland gorilla): NDUFS1 (Q0MQG1), NDUFS2 (Q0MQG4), NDUFS3 (Q0MQG7), NDUFS7 (Q0MQH9), NDUFS8 (Q0MQI2), NDUFV1 (Q0MQI5), NDUFV2 (Q0MQI8), MT-ND1 (Q9T9Z0), MT-ND2 (Q9T9Y9), MT-ND3 (Q9T9Y5), MT-ND4L (Q34572), MT-ND4 (P03907), MT-ND5 (P03917), MT-ND6 (Q34573)
- Gulo gulo (Wolverine) (Gluton): MT-ND4L (Q679A1)
- Habromys lophurus (Crested-tailed deer mouse): MT-ND3 (O21610)
- Halichoerus grypus (Gray seal) (Phoca grypus): MT-ND1 (P38598), MT-ND2 (P38599), MT-ND3 (P38600), MT-ND4L (P68309), MT-ND4 (P38601), MT-ND5 (P38602), MT-ND6 (P38603)
- Hapalemur aureus (Golden bamboo lemur): MT-ND4L (Q8HC89)
- Helarctos malayanus (Malayan sun bear) (Ursus malayanus): MT-ND4L (Q3L6P5)
- Helianthus annuus (Common sunflower): ND3 (P60159)
- Hemiechinus auritus (Long-eared hedgehog): MT-ND4L (Q7Y8G0)
- Heterololigo bleekeri (Spear squid) (Loligo bleekeri): ND1 (O47479), ND3 (O47476), ND6 (O47478)
- Hippopotamus amphibius (Hippopotamus): MT-ND1 (Q9ZZZ1), MT-ND2 (Q9ZZZ0), MT-ND3 (Q9ZZY4), MT-ND4L (Q9ZZY3), MT-ND4 (Q9ZZY2), MT-ND5 (Q9ZZY1), MT-ND6 (Q9ZZY0)
- Hipposideros armiger terasensis (Formosan leaf-nosed bat) (Hipposideros terasensis): MT-ND1 (Q8M897)
- Hipposideros diadema (Diadem leaf-nosed bat) (Rhinolophus diadema): MT-ND1 (Q9MP77)
- Histriophoca fasciata (Ribbon seal) (Phoca fasciata): MT-ND4L (Q08H50)
- Homo sapiens (Human): NDUFS1 (P28331), NDUFS2 (O75306), NDUFS3 (O75489), NDUFS7 (O75251), NDUFS8 (O00217), NDUFV1 (P49821), NDUFV2 (P19404), MT-ND1 (P03886), MT-ND2 (P03891), MT-ND3 (P03897), MT-ND4L (P03901), MT-ND4 (P03905), MT-ND5 (P03915), MT-ND6 (P03923)
- Hsunycteris thomasi (Thomas's nectar bat) (Lonchophylla thomasi): MT-ND1 (Q8M891)
- Hyaloraphidium curvatum (Lower fungus): nd1 (Q950U8), NAD2 (Q950U6)
- Hydropotes inermis (Chinese water deer): MT-ND4L (Q9B985)
- Hydrurga leptonyx (Leopard seal) (Phoca leptonyx): MT-ND4L (Q679B8)
- Hylobates lar (Lar gibbon) (White-handed gibbon): MT-ND1 (Q96126), MT-ND2 (Q95704), MT-ND3 (Q95708), MT-ND4L (Q95709), MT-ND4 (P03909), MT-ND5 (P03919), MT-ND6 (Q95710)
- Hyperoodon ampullatus (Northern bottlenose whale): MT-ND4L (Q70RW7)
- Hypnale hypnale (Merrem's hump-nosed viper): MT-ND4 (O03733)
- Inia geoffrensis (Amazon river dolphin) (Delphinus geoffrensis): MT-ND4L (Q70RS8)
- Isoodon macrourus (Short-nosed bandicoot) (Northern brown bandicoot): MT-ND4L (Q9B2G1)
- Isthmomys pirrensis (Mount Pirri Isthmus rat): MT-ND3 (O21598)
- Kogia breviceps (Pygmy sperm whale) (Physeter breviceps): MT-ND4L (Q70RY0)
- Lachesis muta muta (Bushmaster): MT-ND4 (P92649)
- Lagenorhynchus albirostris (White-beaked dolphin) (Delphinus albirostris): MT-ND4L (Q70RQ2)
- Lagorchestes hirsutus (Rufous hare-wallaby) (Western hare-wallaby): MT-ND4L (Q1MWF2)
- Lagostrophus fasciatus (Banded hare-wallaby): MT-ND4L (Q08GM0)
- Lampetra fluviatilis (European river lamprey) (Petromyzon fluviatilis): MT-ND1 (O21069), MT-ND2 (O21070)
- Larus canus (Common gull) (Mew gull): MT-ND6 (P41322)
- Latimeria chalumnae (Coelacanth): MT-ND1 (O03847), MT-ND2 (O03166), MT-ND3 (O03171), MT-ND4L (O03172), MT-ND4 (O03173), MT-ND5 (O03174), MT-ND6 (O03175)
- Leishmania tarentolae (Sauroleishmania tarentolae): ND1 (P15576), ND5 (P15583)
- Lemur catta (Ring-tailed lemur): MT-ND1 (O78696), MT-ND2 (Q8LX31), MT-ND3 (Q8HQB1), MT-ND4L (Q94Y87), MT-ND4 (Q34878), MT-ND5 (Q34879), MT-ND6 (Q8LX23)
- Lepilemur aeeclis (Sportive lemur): MT-ND4L (Q05EQ4)
- Lepilemur sahamalazensis (Sahamalaza sportive lemur): MT-ND4L (Q00GQ9)
- Lepilemur seali (Seal's sportive lemur): MT-ND4L (Q00HT4)
- Lepilemur septentrionalis (Northern sportive lemur): MT-ND4 (Q85DA7)
- Leptonychotes weddellii (Weddell seal) (Otaria weddellii): MT-ND4L (Q679B6)
- Lepus europaeus (European hare): MT-ND4L (Q8LWW8)
- Lipotes vexillifer (Yangtze river dolphin): MT-ND4L (Q2YG58)
- Lobodon carcinophaga (Crabeater seal) (Phoca carcinophaga): MT-ND4L (Q679C1)
- Locusta migratoria (Migratory locust): ND1 (P09045), ND2 (Q36426), ND3 (Q36422), ND4L (Q36423), ND4 (Q36424), ND5 (Q36428), ND6 (Q36425)
- Lodderomyces parapsilosis (Yeast) (Candida parapsilosis): ND3 (P48909), ND4L (P48929), ND5 (P48919), ND6 (P48923)
- Lontra canadensis (North American river otter) (Lutra canadensis): MT-ND4L (Q3L6S8)
- Loxodonta africana (African elephant): MT-ND1 (Q9TA29), MT-ND2 (Q9TA28), MT-ND3 (Q2I3F4), MT-ND4L (Q9TA21), MT-ND4 (Q2I3F2), MT-ND5 (Q9TA19), MT-ND6 (Q9TA18)
- Lumbricus terrestris (Common earthworm): ND1 (Q37546), ND2 (Q34951), ND3 (Q34950), ND4L (Q34948), ND4 (Q34949), ND5 (Q34947), ND6 (Q34944)
- Lycodon semicarinatus (Ryukyu odd-tooth snake) (Eumesodon semicarinatus): MT-ND1 (O79546), MT-ND2 (O79547), MT-ND3 (O79553), MT-ND4L (O79554), MT-ND4 (O79555), MT-ND5 (O79556), MT-ND6 (O79557)
- Lynx canadensis (Canada lynx) (Felis canadensis): MT-ND4L (Q3L708)
- Macaca brunnescens (Buton macaque) (Macaca ochreata subsp. brunnescens): MT-ND4L (Q9XL66)
- Macaca fascicularis (Crab-eating macaque) (Cynomolgus monkey): NDUFS1 (Q4R6K9), NDUFS8 (Q60HE3), NDUFV1 (Q8HXQ9), MT-ND4L (Q7J3C3), MT-ND4 (P50664), MT-ND5 (P50665)
- Macaca hecki (Heck's macaque): MT-ND4L (Q9XK21)
- Macaca maura (Moor macaque): MT-ND4L (Q9XJY3)
- Macaca mulatta (Rhesus macaque): MT-ND4L (Q6IYH0)
- Macaca nigra (Celebes black macaque) (Crested black macaque): MT-ND4L (Q9XL45)
- Macaca nigrescens (Gorontalo macaque) (Macaca nigra nigrescens): MT-ND4L (Q9XL48)
- Macaca ochreata (Booted macaque): MT-ND4L (Q9XL62)
- Macaca pagensis (Mentawai macaque) (Pagai island macaque): MT-ND4L (Q7J3B5)
- Macaca sylvanus (Barbary macaque): MT-ND4L (Q9XL36)
- Macroscelides proboscideus (Short-eared elephant shrew): MT-ND4L (Q8LWU8)
- Macrotis lagotis (Greater bilby): MT-ND4L (Q5QS32)
- Mammuthus primigenius (Siberian woolly mammoth): MT-ND1 (Q38PS2), MT-ND2 (Q38PS1), MT-ND3 (Q38PR5), MT-ND4L (Q38PR4), MT-ND4 (Q38PR3), MT-ND5 (Q38PR2), MT-ND6 (Q38PR1)
- Marchantia polymorpha (Common liverwort) (Marchantia aquatica): NAD9 (P34944), ND1 (P26845), ND2 (P26846), ND3 (P26847), ND4L (P26851), ND4 (P26848), ND5 (P26849), ND6 (P26850)
- Mareca americana (American wigeon) (Anas americana): MT-ND2 (O63794)
- Mareca falcata (Falcated duck) (Anas falcata): MT-ND2 (O63797)
- Mareca penelope (Eurasian wigeon) (Anas penelope): MT-ND2 (O63798)
- Martes americana (American marten) (Mustela americanus): MT-ND4L (Q3L6T9)
- Martes flavigula (Yellow-throated marten): MT-ND2 (Q2TGY3)
- Martes zibellina (Sable): MT-ND2 (Q2TGY2)
- Megaderma spasma (Lesser false vampire bat) (Vespertilio spasma): MT-ND2 (Q330E9)
- Megaptera novaeangliae (Humpback whale) (Balaena novaeangliae): MT-ND4L (Q69B84)
- Mephitis mephitis (Striped skunk) (Viverra mephitis): MT-ND4L (Q3L6V0)
- Mesocentrotus franciscanus (Giant red sea urchin) (Strongylocentrotus franciscanus): ND5 (Q35832)
- Mesocricetus auratus (Golden hamster): NDUFS1 (P86203), NDUFS2 (P86250), NDUFS3 (P86217)
- Mesophylla macconnelli (MacConnell's bat) (Ectophylla macconnelli): MT-ND4L (Q1HUY4)
